One subsystem of OptFlux repository model iLB1027, a genome-scale metabolic model of an organism that the file does not name: 6 reactions and 2 genes.
The model file names no subsystems; reactions are grouped by the subsystem or pathway that their identifiers have in BiGG, VMH, KEGG or MetaCyc, so a group may be only a fragment of its pathway.

1. Acetyl-CoA-carboxylase, EC 6.4.1.2
   ATP + Bicarbonate + Acetyl-CoA <=> Phosphate + Malonyl-CoA + ADP + H+  (mitochondrion)

2. Malonyl coenzyme A-acyl carrier protein transacylase, EC 2.3.1.-, 2.3.1.0, 2.3.1.39
   Malonyl-CoA + Acyl-carrier protein <=> Malonyl-[acyl-carrier protein] + CoA  (mitochondrion)
   Genes: G_302375

3. acetyl-CoA-carboxylase, EC 6.4.1.2
   ATP + Bicarbonate + Acetyl-CoA <=> ADP + H+ + Phosphate + Malonyl-CoA  (cytoplasm)
   Genes: G_309581

4. Acetyl coenzyme A-acyl carrier protein transacylase, EC 2.3.1.-, 2.3.1.179, 2.3.1.180
   Acyl-carrier protein + Acetyl-CoA => Acetyl-[acyl-carrier protein] + CoA  (mitochondrion)
   Genes: G_302375

5. acetyl coenzyme A-acyl carrier protein transacylase, EC 2.3.1.-, 2.3.1.179, 2.3.1.180
   Acetyl-CoA + Acyl-carrier protein => CoA + Acetyl-[acyl-carrier protein]  (chloroplast)
   Genes: G_302375

6. malonyl coenzyme A-acyl carrier protein transacylase, EC 2.3.1.-, 2.3.1.0, 2.3.1.39
   Malonyl-CoA + Acyl-carrier protein <=> CoA + Malonyl-[acyl-carrier protein]  (chloroplast)
   Genes: G_302375

Genes: G_309581, G_302375

Subsystem: Membrane Lipid Metabolism